a 1-(methylsulfanyl)-4-aci-nitroalkane (cpd43392) in ModelSEED biochemistry

Formed in:
- O2 + reduced [NADPH--hemoprotein reductase] + an (E)-omega-(methylsulfanyl)-alkanal oxime <=> H2O + H+ + oxidized [NADPH--hemoprotein reductase] + a 1-(methylsulfanyl)-4-aci-nitroalkane (rxn53235)
Consumed in:
- GSH + a 1-(methylsulfanyl)-4-aci-nitroalkane <=> H2O + an S-[(1E)-1-(hydroxyimino)-omega-(methylsulfanyl)alkyl]-L-glutathione (rxn53236)